Transcriptome analysis of inseminated sperm storage tubules throughout the duration of fertility in the domestic turkey, Meleagris gallopavo
Transcriptome analysis of inseminated sperm storage tubules throughout the duration of fertility in the domestic turkey, Meleagris gallopavo. K. Brady, et al. Poult Sci. 2022 Apr;101(4):101704. PMC8844686, F6

Network analysis of sperm storage tubules (SST) isolated at D1 and D7. The core analysis tool from Ingenuity Pathway Analysis (Qiagen, Valencia, CA) was used to biologically interpret differentially expressed genes (DEGs). Copyright permission from Qiagen has been obtained for use of the images presented. (A) The top network generated through pathway analysis of DEGs between D1 and D7 timepoints (network score = 36, top function = inflammatory response) (FPKM > 1, q-value < 0.05, |fold change| > 1.5). (B) The top regulator effects network generated through pathway analysis of DEGs between D1 and D7 (consistency score = 15.841) (FPKM > 1, q-value < 0.05, |fold change| > 1.5).

Possible Homo sapiens genes, matched automatically to the figure's text: CMPK2, GBP3, CCND1, DDX60, CD274, VEGFA, TLR3, DHX58, CSF1, STC1, CALHM6, IRF7, GNPAT, EPHB2, NMI, OASL, SAMD9L, FN1, C1QTNF4, MCF2, PLAU, IGF1, PGR, RSAD2, CA9, EPSTI1, ITGA2, ITGA4, IFITM3, NLRC5, CA8
Possible Mus musculus genes, matched automatically to the figure's text: Cmpk2, Gbp3, Ccnd1, Ddx60, Cd274, Vegfa, Tlr3, Dhx58, Csf1, Stc1, Calhm6, Irf7, Gnpat, Ephb2, Nmi, Ifna, Stat1, Samd9l, Fn1, C1qtnf4, Mcf2, Yv, Plau, Igf1, Pgr, Rsad2, Epsti1, Itga2, Itga4, Ifitm3, Nlrc5
